Possible Homo sapiens genes, matched automatically to the figure's text: MAPK10, MAPK9, MAPK8

Caption: Schematic diagram showing the potential mechanism of cancer cell proliferation and growth regulated by the JNK/FOXO1 pathway in gastric cancer. As depicted, JNK activation induces cancer cell proliferation and growth by suppressing the transcriptional activity of FOXO1. When JNK is activated by phosphorylation, FOXO1 is phosphorylated, leading to its nuclear export and inactivation
Paper: c-Jun N-terminal kinase activation has a prognostic implication and is negatively associated with FOXO1 activation in gastric cancer. Youngsun Choi, et al. BMC Gastroenterol. 2016;16:59. PMC4895928, F6
Pathway figure: Schematic diagram showing the potential mechanism of cancer cell proliferation and growth regulated by the JNK/FOXO1 pathway in gastric cancer
